Candidate Homo sapiens genes, from OCR of the figure and alias matching: PPIL2, GRN, EGR1, NFYA, TAL1, GATA2, SP1, NFE2, HDAC2, BRF1

Caption: Two logic circuit regulatory pathways targeting the PPIL2 gene, an important cyclophilin member in immunological suppression, are found by Loregic: 1: PPIL2 is co-regulated by HDAC2 and SP1 forming the triplet of (RF1 is HDAC2, RF2 is SP1, T is PPIL2), which is consistent with the “T = ~RF1+RF2” gate (the ORN gate[]), and SP1 is co-regulated by EGR1 and NFYA forming the triplet of (RF1 is EGR1, RF2 is NFYA, T is SP1), which is consistent with the “T = ~RF1*~RF2 (the NAND gate); 2: PPIL2 is also co-regulated by BRF1 and NFE2 forming the triplet of (RF1 is BRF1, RF2 is NFE2, T is PPIL2), which is consistent with OR gate, and NFE2 is co-regulated by TAL1 and GATA2 forming the triplet of (RF1 is TAL1, RF2 is GATA2, T is NFE2), which is also consistent with OR gate. We replace the triplets on these pathways using matched logic gates, and depict the pathways using logic circuits to summarize the regulatory logics targeting PPIL2 at the pathway level.
Paper: Loregic: A Method to Characterize the Cooperative Logic of Regulatory Factors. Daifeng Wang, et al. PLoS Comput Biol. 2015 Apr;11(4):e1004132. PMC4401777, F7
Pathway figure: Loregic: A Method to Characterize the Cooperative Logic of Regulatory Factors
